# CCL13
Type: peptide

Targets:
CCR1 [CCR1] (agonist, non-selective; human)
CCR2 [CCR2] (agonist, full agonist; pIC50 8.6-8.7; human; PMID 9276730, 12554737)
CCR3 [CCR3] (agonist, full agonist; pIC50 8.7-10.3; human; PMID 9276730, 16339911)
CCR5 [CCR5] (agonist, full agonist; pKi 9.1; human; PMID 9790730)
CXCR3 [CXCR3] (agonist, full agonist; pKi 7.2; human; PMID 9660793)